A compound

Properties:
- Formula: C20H30O2
- Exact mass: 302.2246
- Mol weight: 302.45

Name of this compound: 2alpha-Methyl-5alpha-androstane-3,17-dione
KEGG compound C15036

Cross-references:
- PubChem: 17396033
- ChEBI: 79558
- J-GLOBAL: J2.791.762C
